Ndufa9 (MGI:MGI:1913358)
GO-CAM causal activity model. Organism: Mus musculus.

Annotated activities:
- Ndufa9 has protein-containing complex binding [sequence orthology: PMID 23209302]
Other statements:
- Ndufa9 (located in mitochondrial inner membrane) [high throughput direct assay: PMID 12865426]
- Ndufa9 (located in mitochondrion (part of brain)) [high throughput direct assay: PMID 14651853]
- Ndufa9 (located in mitochondrion (part of heart)) [high throughput direct assay: PMID 14651853]
- Ndufa9 (located in mitochondrion (part of liver)) [high throughput direct assay: PMID 14651853]
- Ndufa9 (located in mitochondrion (part of metanephros)) [high throughput direct assay: PMID 14651853]
- Ndufa9 (located in mitochondrion) [high throughput direct assay: PMID 18614015]
- Ndufa9 (part of respiratory chain complex I) [direct assay: PMID 24154540]